Organism: Clostridium novyi (strain NT)

Regulator: Arginine repressor, gene argR (NT01CX_1986), UniProt A0Q0A7
  Location: Cytoplasm
  Function: Regulates arginine biosynthesis genes.

Sub-pathway: L-arginine from L-ornithine and carbamoyl phosphate
Step 2 of 3: Argininosuccinate synthase, gene argG (NT01CX_0135), UniProt A0Q1Z2, EC 6.3.4.5
  L-citrulline + L-aspartate + ATP = 2-(N(omega)-L-arginino)succinate + AMP + diphosphate + H(+) [RHEA:10932]
  Location: Cytoplasm
  Evidence for the pathway: by sequence model
Step 3 of 3: Argininosuccinate lyase, gene argH (NT01CX_0134), UniProt A0Q1Z1, EC 4.3.2.1
  2-(N(omega)-L-arginino)succinate = fumarate + L-arginine [RHEA:24020]
  Location: Cytoplasm
  Evidence for the pathway: by sequence model

Sub-pathway: N(2)-acetyl-L-ornithine from L-glutamate
Step 2 of 4: Acetylglutamate kinase, gene argB (NT01CX_2380), UniProt A0Q1F1, EC 2.7.2.8
  N-acetyl-L-glutamate + ATP = N-acetyl-L-glutamyl 5-phosphate + ADP [RHEA:14629]
  Location: Cytoplasm
  Evidence for the pathway: by sequence model
Step 3 of 4: N-acetyl-gamma-glutamyl-phosphate reductase, gene argC (NT01CX_2379), UniProt A0Q1F0, EC 1.2.1.38
  N-acetyl-L-glutamate 5-semialdehyde + phosphate + NADP(+) = N-acetyl-L-glutamyl 5-phosphate + NADPH + H(+) [RHEA:21588]
  Location: Cytoplasm
  Evidence for the pathway: by sequence model

Pathway: L-arginine biosynthesis (amino-acid biosynthesis) in Clostridium novyi (strain NT).
